Type: peptide

Targets:
1. BB2 receptor [Grpr] (antagonist; pKd 9.0; rat; PMID 7684815)
2. BB2 receptor [Grpr] (antagonist, selective; pKd 9.3; mouse; PMID 7684815)

Ligand: [125I][D-Tyr6]bombesin-(6-13)-methyl ester